tut (ZFIN:ZDB-GENE-070117-2443)
Organism: Danio rerio
Type: Gene Ontology causal activity model

Annotated activities:
- ZDB-GENE-070117-2443 acts causally upstream of or within fin development [PMID 9007245]